Disease: Microcephaly syndrome
KEGG disease H02132
Category: Congenital malformation

Microcephaly is defined as an occipitofrontal circumference (OFC) 2 or more standard deviations below the mean for age and sex. Microcephaly may be associated with other anomalies, which is termed microcephaly syndrome. To date, a large number of microcephaly syndromes have been reported.

Genes:
(MCPHSBA) MED17 (mediator complex subunit 17)
(MSCCA) QARS (glutaminyl-tRNA synthetase 1)
(MCCPD) MSMO1 (methylsterol monooxygenase 1)
(MEDS1) IER3IP1 (immediate early response 3 interacting protein 1)
(MEDS2) YIPF5 (Yip1 domain family member 5)
(MIMIS/MISSLA) DONSON (DNA replication fork stabilization factor DONSON)
(MSSP) RTTN (rotatin)
(MFRG) CTU2 (cytosolic thiouridylase subunit 2)
(MCIDDS) KCNA4 (potassium voltage-gated channel subfamily A member 4)
(MIGSB) WDR4 (WDR4 tRNA N7-guanosine methyltransferase non-catalytic subunit)
(MDBH) CARS1 (cysteinyl-tRNA synthetase 1)
(SCBMS) DIAPH1 (diaphanous related formin 1)

Pathways:
IGSF CAM signaling (hsa04517)

Networks:
Cholesterol biosynthesis (nt06034)
IgSF CAM signaling (nt06546)

Subgroups:
Microcephaly, Amish type
Microcephaly-capillary malformation syndrome
Microcephaly with chorioretinopathy, lymphedema, or mental retardation
Autosomal recessive microcephaly and chorioretinopathy
Microcephaly, short stature, and impaired glucose metabolism
Microcephaly postnatal progressive with seizures and brain atrophy (MCPHSBA)
Microcephaly, progressive, seizures, and cerebral and cerebellar atrophy (MSCCA)
Microcephaly, congenital cataract, and psoriasiform dermatitis (MCCPD)
Microcephaly, epilepsy, and diabetes syndrome (MEDS)
Microcephaly micromelia syndrome (MIMIS)
Microcephaly, short stature, and limb abnormalities (MISSLA)
Microcephaly, short stature, and polymicrogyria (MSSP)
Microcephaly, facial dysmorphism, renal agenesis, and ambiguous genitalia (MFRG)
Microcephaly, cataracts, impaired intellectual development, and dystonia with abnormal striatum (MCIDDS)
Microcephaly, growth deficiency, seizures, and brain malformations (MIGSB)
Microcephaly, developmental delay, and brittle hair syndrome (MDBH)
Seizures, cortical blindness, and microcephaly syndrome (SCBMS)

Classification:
Human diseases in ICD-11 classification > 20 Developmental anomalies > Multiple developmental anomalies or syndromes > LD20  Syndromes with central nervous system anomalies as a major feature
Pathway-based classification of diseases > Lipid/glycolipid metabolism > nt06034  Cholesterol biosynthesis
Pathway-based classification of diseases > Cellular processes > nt06546  IgSF CAM signaling

Cross-references:
ICD-11: LD20.2
OMIM: 613668 615760 616834 614231 251230 617604 614833 618142 618284 618346 618891 619278 616632

References:
Abuelo D. Microcephaly syndromes. Semin Pediatr Neurol 14:118-27 (2007) doi:10.1016/j.spen.2007.07.003
Kaufmann R et al. Infantile cerebral and cerebellar atrophy is associated with a mutation in the MED17 subunit of the transcription preinitiation mediator complex. Am J Hum Genet 87:667-70 (2010) PMID:20950787 [MCPHSBA]
Zhang X et al. Mutations in QARS, encoding glutaminyl-tRNA synthetase, cause progressive microcephaly, cerebral-cerebellar atrophy, and intractable seizures. Am J Hum Genet 94:547-58 (2014) PMID:24656866 [MSCCA]
Abdel-Salam GM et al. A homozygous IER3IP1 mutation causes microcephaly with simplified gyral pattern, epilepsy, and permanent neonatal diabetes syndrome (MEDS). Am J Med Genet A 158A:2788-96 (2012) PMID:22991235 [MEDS1]
De Franco E et al. YIPF5 mutations cause neonatal diabetes and microcephaly through endoplasmic reticulum stress. J Clin Invest 130:6338-6353 (2020) PMID:33164986 [MEDS2]
He M et al. Mutations in the human SC4MOL gene encoding a methyl sterol oxidase cause psoriasiform dermatitis, microcephaly, and developmental delay. J Clin Invest 121:976-84 (2011) PMID:21285510 [MCCPD]
Evrony GD et al. Integrated genome and transcriptome sequencing identifies a noncoding mutation in the genome replication factor DONSON as the cause of microcephaly-micromelia syndrome. Genome Res 27:1323-1335 (2017) PMID:28630177 [MIMIS]
Reynolds JJ et al. Mutations in DONSON disrupt replication fork stability and cause microcephalic dwarfism. Nat Genet 49:537-549 (2017) PMID:28191891 [MISSLA]
Cavallin M et al. Recurrent RTTN mutation leading to severe microcephaly, polymicrogyria and growth restriction. Eur J Med Genet 61:755-758 (2018) PMID:30121372 [MSSP]
Shaheen R et al. Accelerating matchmaking of novel dysmorphology syndromes through clinical and genomic characterization of a large cohort. Genet Med 18:686-95 (2016) PMID:26633546 [MFRG]
Shaheen R et al. Mutation in WDR4 impairs tRNA m(7)G46 methylation and causes a distinct form of microcephalic primordial dwarfism. Genome Biol 16:210 (2015) PMID:26416026 [MIGSB]
Kuo ME et al. Cysteinyl-tRNA Synthetase Mutations Cause a Multi-System, Recessive Disease That Includes Microcephaly, Developmental Delay, and Brittle Hair and Nails. Am J Hum Genet 104:520-529 (2019) PMID:30824121 [MDBH]
Al-Maawali A et al. Novel loss-of-function variants in DIAPH1 associated with syndromic microcephaly, blindness, and early onset seizures. Am J Med Genet A 170A:435-440 (2016) PMID:26463574 [SCBMS]
